Methanophenazine (cpd08701) in ModelSEED biochemistry

formula C37H50N2O, charge 0, mass 538.0; SMILES CC(C)=CCC/C(C)=C/CC/C(C)=C/CC/C(C)=C/CCC(C)CCOc1ccc2nc3ccccc3nc2c1; InChIKey VRHMBACMYZITGD-QAAQOENVSA-N

Synonyms: 2-(2,3-Dihydro-all-trans-pentaprenyloxy)phenazine; 2-(2,3-Dihydro-all-trans-tetraprenyloxy)phenazine; 2-(2,3-Dihydropentaprenyloxy)phenazine; 2-(2,3-dihydro-all-trans-tetraprenyloxy)phenazine; 2-(2,3-dihydropentaprenyloxy)phenazine; 2-[(6E,10E,14E-3,7,11,15,19-pentamethylicosa-6,10,14,18-tetraen-1-yloxy]phenazine; 2-[(6E,10E,14E)-3,7,11,15,19-pentamethylicosa-6,10,14,18-tetraen-1-yloxy]phenazine

KEGG C11903; MetaCyc CPD-7323; ChEBI 29118

Formed in:
- CoM-S-S-CoB + Dihydromethanophenazine <=> CoM + HTP + Methanophenazine (rxn03126, EC 1.8.98.1)
Consumed in:
- Methanophenazine + H2 <=> Dihydromethanophenazine (rxn15961, EC 1.12.2.-, 1.12.98.3)
- Methanophenazine + Reduced-Factor-F420 <=> Dihydromethanophenazine + Oxidized-Factor-F420 (rxn24614, EC 1.5.98.3)
- Methanophenazine + Acceptor <=> Donor-H2 + 2-(geranylfernesyl)phenazine (rxn44940)
- Methanophenazine + reduced coenzyme F420-(gamma-L-Glu)(n) <=> H+ + Dihydromethanophenazine + oxidized coenzyme F420-(gamma-L-Glu)(n) (rxn53759)